Causal activity model. Organism: Mus musculus.

1. activity of Kcnq2 [PMID 15608631]
   occurs in: brain [PMID 15608631]
   is causally upstream of or within hippocampal pyramidal neuron differentiation [PMID 15608631]
2. activity of Kcnq2 [PMID 15608631]
   occurs in: brain [PMID 15608631]
   is causally upstream of or within behavior [PMID 15608631]
3. activity of Kcnq2 [PMID 15608631]
   occurs in: brain [PMID 15608631]
   is causally upstream of or within hippocampus development [PMID 15608631]
4. activity of Kcnq2 [PMID 15608631]
   occurs in: brain [PMID 15608631]
   is causally upstream of or within channel activity [PMID 15608631]
5. activity of Kcnq2 [PMID 15608631]
   occurs in: brain [PMID 15608631]
   is causally upstream of or within regulation of membrane potential [PMID 15608631]
6. activity of Kcnq2 [PMID 15608631]
   occurs in: brain [PMID 15608631]
   is causally upstream of or within memory [PMID 15608631]
7. activity of Kcnq2 [PMID 15608631]
   occurs in: brain [PMID 15608631]
   is causally upstream of or within cognition [PMID 15608631]

Gene products: Kcnq2

Model: Kcnq2 mouse PMID:15608631